# cenobamate
Type: synthetic organic, approved drug

Targets:
- GABAA receptor α4 subunit [GABRA4] (allosteric modulator, positive; pEC50 4.4; human; PMID 32325146)
- GABAA receptor α6 subunit [GABRA6] (allosteric modulator, positive; pEC50 4.2; human; PMID 32325146)